# PPP2R2A
Organism: Homo sapiens
Identifier: P63151
Protein name: Serine/threonine-protein phosphatase 2A 55 kDa regulatory subunit B alpha isoform

Regulation collected from pathway and interaction resources:
1. PABIR1 (PPP2R1A-PPP2R2A-interacting phosphatase regulator 1) inhibits PPP2R2A [HINT, SIGNOR; PMID 26496610, 28330616, 33961781, 38123684, 27588481]
2. RAF1 (RAF proto-oncogene serine/threonine-protein kinase) acts on PPP2R2A [HINT, PhosphoPoint; PMID 16041367, 37045861]
3. PTPN1 (Tyrosine-protein phosphatase non-receptor type 1) activates PPP2R2A [SignaLink3; PMID 23590304]
4. TGFB1 (Transforming growth factor beta-1 proprotein) activates PPP2R2A [SIGNOR, Wang; PMID 19114990]
5. TGFBR1 (TGF-beta receptor type-1) activates PPP2R2A [Cui2007, HPRD, NetPath, PhosphoPoint, SPIKE, Wang; PMID 9774674]
6. Signalling regulators without a cited paper, each acts on PPP2R2A: ATM [iPTMnet]
7. Signalling regulators without a cited paper, each activates PPP2R2A: EGF, EGFR [Wang]
8. FOXP3 (Forkhead box protein P3) regulates transcription of PPP2R2A [HTRIdb; PMID 20554955]
9. hsa-miR-222-3p targets the mRNA of PPP2R2A [miRTarBase, miRecords; PMID 20103675, 21656127, 26800397]
10. hsa-miR-136 targets the mRNA of PPP2R2A [miRTarBase; PMID 23959478]
11. hsa-miR-31 targets the mRNA of PPP2R2A [miRTarBase, miRecords; PMID 20237410]
12. hsa-miR-31* targets the mRNA of PPP2R2A [miRecords; PMID 20237410]
13. hsa-miR-556-5p targets the mRNA of PPP2R2A [miRTarBase; PMID 26297546]
14. Small molecules without a cited paper, each acts on PPP2R2A: 23725625 [CancerDrugsDB]
15. Binding partners, no direction known: NDRG1 [HPRD, SPIKE; PMID 17220478, 17145710]; PPP2R1A [HINT, HPRD, IntAct, SPIKE, Wang; PMID 12370081, 17245430, 17540176, 17632056, 18782753, 18922469, 19156129, 19915589, 20711181, 26496610, 28330616, 32950569, 33961781, 38123684]; PPP2R1B [HINT, HPRD, IntAct; PMID 12370081, 1328247, 17540176, 26496610, 28330616]; PPP2R2A [HINT, NetPath; PMID 18922469, 9774674]

Intercellular roles and location: intracellular
NetPath pathways: Transforming growth factor beta (TGF-beta) receptor
SignaLink pathways: JAK/STAT; Receptor tyrosine kinase